# alpha-Kdo-(2->4)-alpha-Kdo-(2->6)-[4-P-L-Ara4N]-lipid A
KEGG compound C19890

Properties:
- Formula: C115H211N3O42P2
- Exact mass: 2368.3942
- Mol weight: 2369.84

Reactions:
- KDO2-lipid A + Undecaprenyl phosphate alpha-L-Ara4N <=> alpha-Kdo-(2->4)-alpha-Kdo-(2->6)-[4-P-L-Ara4N]-lipid A + di-trans,poly-cis-Undecaprenyl phosphate (R09781, EC 2.4.2.43)

Pathways:
- Lipopolysaccharide biosynthesis (map00540)

Classification:
- Lipids > SL  Saccharolipids > SL02 Acylaminosugar glycans

Cross-references:
- PubChem: 135626356
